C3AR1 (complement component 3a receptor 1)
Signalling relations curated in SPIKE. Organism: Homo sapiens.

- Member of: Rhodopsin-delta (family)
- Upstream: AP-1_I activates (+) C3AR1 by transcription regulation [Martin 2005, PMID 16116202]
- Upstream: C3 activates (+) C3AR1. Extracted automatically from Kegg XML filespath:hsa04610